Compound: Sakuranetin
KEGG compound C09833
Also called: Naringenin 7-methyl ether; (2S)-Sakuranetin

## Properties
Formula: C16H14O5
Exact mass: 286.0841
Mol weight: 286.28

## Reactions
S-Adenosyl-L-methionine + Naringenin <=> S-Adenosyl-L-homocysteine + Sakuranetin (R09791, EC 2.1.1.232)

## Pathways
Flavonoid biosynthesis (map00941)
Biosynthesis of secondary metabolites (map01110)

## Classification
Lipids > PK  Polyketides > PK12 Flavonoids > PK1214 Flavanones
Phytochemical compounds > Flavonoids > Flavonoids > Flavanones

## Cross-references
CAS: 2957-21-3
PubChem: 12021
ChEBI: 28927
LIPIDMAPS: LMPK12140571
KNApSAcK: C00000999
PDB-CCD: SAK[PDBj]
J-GLOBAL: J7.652J
